N(7)-methylguanine-tRNA biosynthesis in Nitrobacter hamburgensis (strain DSM 10229 / NCIMB 13809 / X14)

Class: tRNA modification

Member: tRNA (guanine-N(7)-)-methyltransferase, gene trmB (Nham_0027), UniProt Q1QS68, EC 2.1.1.33
  guanosine(46) in tRNA + S-adenosyl-L-methionine = N(7)-methylguanosine(46) in tRNA + S-adenosyl-L-homocysteine [RHEA:42708]
  Evidence for the pathway: by sequence model
